Organism: Penicillium chrysogenum (Penicillium notatum)

Sub-pathway: pyruvate from D-glyceraldehyde 3-phosphate
Step 2 of 5: Phosphoglycerate kinase, gene PGKA, UniProt P09188, EC 2.7.2.3
  (2R)-3-phosphoglycerate + ATP = (2R)-3-phospho-glyceroyl phosphate + ADP [RHEA:14801]
  Cofactors: Mg(2+)
  Location: Cytoplasm. Mitochondrion
  Function: Catalyzes one of the two ATP producing reactions in the glycolytic pathway via the reversible conversion of 1,3-diphosphoglycerate to 3-phosphoglycerate (By similarity). Both L- and D- forms of purine and pyrimidine nucleotides can be used as substrates, but the activity is much lower on pyrimidines (By similarity). Negatively regulates the biosynthesis of acetyl-CoA from pyruvate in the mitochondrion (By similarity).
  Evidence for the pathway: by similarity
Step 4 of 5: Enolase, gene enoA, UniProt Q76KF9, EC 4.2.1.11
  (2R)-2-phosphoglycerate = phosphoenolpyruvate + H2O [RHEA:10164]
  Cofactors: Mg(2+)
  Location: Cytoplasm

Pathway: glycolysis (carbohydrate degradation) in Penicillium chrysogenum (Penicillium notatum).
